Melibiose (cpd03198) in ModelSEED biochemistry

formula C12H22O11, charge 0, mass 342.0; SMILES OC[C@H]1O[C@H](OC[C@H]2OC(O)[C@H](O)[C@@H](O)[C@@H]2O)[C@H](O)[C@@H](O)[C@H]1O; InChIKey DLRVVLDZNNYCBX-ABXHMFFYSA-N

Synonyms: 6-(alpha-D-galactosido)-D-glucose; 6-O-(alpha-D-Galactopyranosyl)-D-glucopyranose; 6-O-(alpha-D-galactopyranosyl)-D-glucopyranose; 6-O-alpha-D-Galactopyranosyl-D-glucose; 6-O-alpha-D-galactopyranosyl-D-glucopyranose; 6-O-alpha-D-galactopyranosyl-D-glucose; D-Gal-alpha(1->6)-D-glucose; D-Gal-alpha-1->6D-Glucose

KEGG C05402, G00835, G01275; MetaCyc MELIBIOSE; ChEBI 28053; BiGG 6dg, melib

Formed in:
- H2O + Melitose => D-Fructose + Melibiose (rxn01737, EC 3.2.1.26)
- H2O + Manninotriose <=> Galactose + Melibiose (rxn03838, EC 3.2.1.22)
- H+ [outside] + Melibiose [outside] <=> H+ [inside] + Melibiose [inside] (rxn05612)
- H+ [outside] + Melibiose [inside] <=> H+ [inside] + Melibiose [outside] (rxn08907)
- Melibiose [inside] <=> Melibiose [outside] (rxn08908)
- H2O + Manninotriose <=> alpha-D-Galactose + Melibiose (rxn15541, EC 3.2.1.22)
- H2O [inside] + ATP [inside] + Melibiose [outside] => ADP [inside] + Phosphate [inside] + H+ [inside] + Melibiose [inside] (rxn18574, EC 3.6.3.18)
- Na+ [outside] + Melibiose [outside] <=> Na+ [inside] + Melibiose [inside] (rxn29106)
- Melibiose [outside] + Li+ [outside] <=> Melibiose [inside] + Li+ [inside] (rxn29107)
- H2O + Manninotriose <=> beta D-Galactose + Melibiose (rxn32051, EC 3.2.1.22)
- H2O + Melitose <=> Melibiose + beta-D-Fructose (rxn34780)
Consumed in:
- H2O + Melibiose => D-Glucose + Galactose (rxn00817, EC 3.2.1.22)
- H2O + Melibiose <=> beta-D-Glucose + alpha-D-Galactose (rxn15138, EC 3.2.1.22)
- H2O + Melibiose <=> alpha-D-Galactose + alpha-D-Glucose (rxn15139, EC 3.2.1.22)
- Galactinol + Melibiose <=> L-Inositol + Manninotriose (rxn24920, EC 2.4.2.-)
- Melibiose + PD00208 <=> MONOMER0-161 (rxn28640)
- H2O + Melibiose <=> beta-D-Glucose + Galactose (rxn30609)
- H2O + Melibiose <=> Galactose + alpha-D-Glucose (rxn31411)
- H2O + Melibiose => beta-D-Glucose + beta D-Galactose (rxn33339, EC 3.2.1.22)
- H2O + Melibiose <=> Galactose + beta-D-Glucose (rxn34776)